guanine nucleotide-binding protein G(I)/G(S)/G(T) subunit beta-1
KEGG ortholog K04536
Symbol: GNB1

[Pathways]
* MAPK signaling pathway - yeast (map04011)
* Ras signaling pathway (map04014)
* Chemokine signaling pathway (map04062)
* Hormone signaling (map04081)
* Neuroactive ligand signaling (map04082)
* PI3K-Akt signaling pathway (map04151)
* Apelin signaling pathway (map04371)
* Circadian entrainment (map04713)
* Retrograde endocannabinoid signaling (map04723)
* Glutamatergic synapse (map04724)
* Cholinergic synapse (map04725)
* Serotonergic synapse (map04726)
* GABAergic synapse (map04727)
* Dopaminergic synapse (map04728)
* Olfactory transduction (map04740)
* Phototransduction (map04744)
* map04900 (map04900)
* Relaxin signaling pathway (map04926)
* Morphine addiction (map05032)
* Alcoholism (map05034)
* Human cytomegalovirus infection (map05163)
* Kaposi sarcoma-associated herpesvirus infection (map05167)
* Human immunodeficiency virus 1 infection (map05170)
* Pathways in cancer (map05200)

[Diseases]
* Autosomal dominant intellectual developmental disorder (H00773)
* Myelodysplastic syndrome (H01481)

[Functional classification]
* KEGG Orthology (KO) > Brite Hierarchies > Protein families: signaling and cellular processes > Exosome
* KEGG Orthology (KO) > Brite Hierarchies > Protein families: signaling and cellular processes > GTP-binding proteins
* Exosome > Exosomal proteins > Exosomal proteins of haemopoietic cells  (B-cell, T-cell, DC-cell, reticulocyte, and mast cell)
* Exosome > Exosomal proteins > Exosomal proteins of colorectal cancer cells
* Exosome > Exosomal proteins > Exosomal proteins of melanoma cells
* GTP-binding proteins > Heterotrimeric G-proteins > Beta Subunits > Beta [OT]

[Genes in model organisms]
* Homo sapiens (human): GNB1
* Mus musculus (house mouse): Gnb1
* Drosophila melanogaster (fruit fly): Gbeta13F
* Caenorhabditis elegans (nematode): gpb-1
* Saccharomyces cerevisiae (budding yeast): STE4
* Arabidopsis thaliana (thale cress): AGB1
* Rattus norvegicus (rat): Gnb1
* Danio rerio (zebrafish): gnb1a, gnb1b
* Schizosaccharomyces pombe (fission yeast): git5
* Oryza sativa japonica (Japanese rice): OsWD40-80

[Cross-references]
* COG: COG2319

[References]
* Hirschman JE et al. The G beta gamma complex of the yeast pheromone response pathway. Subcellular fractionation and protein-protein interactions. J Biol Chem 272:240-8 (1997) PMID:8995254
* Codina J et al. Beta-subunits of the human liver Gs/Gi signal-transducing proteins and those of bovine retinal rod cell transducin are identical. FEBS Lett 207:187-92 (1986) PMID:3095147
